SynGO synapse annotation of Ptprs
Organism: Mus musculus
Type: Gene Ontology causal activity model
Rationale: Fig.4: TrkC and PTPσ Ectodomains Induce Excitatory Presynaptic and Postsynaptic Differentiation, Respectively. Experimental description: 7/11/2017 Pim - Species of cultured neurons is not explicitly stated in the paper. - Species of PTPsigma-FC not stated. Await species information ([e-mail address] , dd 7/11/2017) 8/11/2017 Pim - Authors responded: PTPsigma-Fc is based on mouse PTPsigma (BC052462). neuronal cultures, we used rat primary hippocampal neuron cultures. - The authors use a combination of rat cells and mouse PTPsigma. I annotate against the mouse protein.

Annotated activities:
1. activity of Ptprs [cell-based assay, confocal microscopy, over expression analysis: PMID 21262467]
   part of: regulation of postsynaptic density assembly (occurs in glutamatergic synapse (part of hippocampal formation)) [PMID 21262467]

Gene products: Ptprs